acalabrutinib
Homo sapiens, Comparative Toxicogenomics Database, MeSH C000604908

Acalabrutinib affects the expression of protein:
- CRP (PMID 32503877)

Acalabrutinib results in decreased expression of protein:
- IL6 (PMID 32503877)

Interactions in context:
- CYP3A4 protein alternative form affects the metabolism of acalabrutinib (PMID 34153224)
- CYP3A4 protein results in increased metabolism of acalabrutinib (PMID 34153224)
- Ketoconazole affects the reaction [CYP3A4 protein alternative form affects the metabolism of acalabrutinib] (PMID 34153224)
